Causal activity model. Organism: Homo sapiens.

1. protein-macromolecule adaptor activity, enabled by CEP152 [PMID 20852615]

Gene products: CEP152

Model: PMID:20852615 CEP152 Hsap